Regulon: PCL1 regulon
Organism: Arabidopsis thaliana
Source: ATRM (Arabidopsis Transcriptional Regulatory Map)
Regulator gene: AT3G46640, Homeodomain-like superfamily protein

Activated targets (2):
- LHY (AT1G01060), Homeodomain-like superfamily protein: PMID 16164597, 16326927, 18296724, 16006522
- CCA1 (AT2G46830), circadian clock associated 1: PMID 16164597, 16326927, 18296724, 16006522

Repressed targets (4):
- GI (AT1G22770), gigantea protein (GI): PMID 16164597, 16326927, 18296724, 16006522
- ELF4 (AT2G40080), EARLY FLOWERING-like protein (DUF1313): PMID 16164597
- PCL1 (AT3G46640), Homeodomain-like superfamily protein: PMID 16164597, 16326927, 18296724, 16006522
- TOC1 (AT5G61380), CCT motif -containing response regulator protein: PMID 16164597
